Organism: Homo sapiens
Source: HGNC, mainclass

Members (6):
1. PWP2, TBL3, UTP18, UTP6, WDR3, WDR36

Category: UTPb subcomplex